Amino Acid Metabolism in Staphylococcus aureus subsp. aureus USA300_TCH1516
Subsystem of iYS854, a genome-scale metabolic model of Staphylococcus aureus subsp. aureus USA300_TCH1516. It holds 170 reactions and 130 genes.

1. 2-Acetolactate methylmutase
   (S)-2-Acetolactate → 2-Oxo-3-hydroxyisovalerate  (cytosol)
   Genes: USA300HOU_RS11075

2. (R)-2,3-Dihydroxy-3-methylbutanoate:NADP+ oxidoreductase
   (R)-2,3-Dihydroxy-3-methylbutanoate + NADP+ ⇌ 2-Oxo-3-hydroxyisovalerate + H+ + NADPH  (cytosol)
   Genes: USA300HOU_RS11075

3. Aminobutyraldehyde dehydrogenase, EC 1.2.1.19, 1.2.1.3, 1.2.1.-
   4-Aminobutanal + H2O + NAD+ → 4-Aminobutanoate + 2 H+ + NADH  (cytosol)
   Genes: USA300HOU_RS11455

4. 4-aminobutyrate transaminase, EC 2.6.1.19
   4-Aminobutanoate + 2-Oxoglutarate → L-Glutamate + Succinic semialdehyde  (cytosol)
   Genes: USA300HOU_RS14115

5. N-acetylglutamate synthase, EC 2.3.1.1
   Acetyl-CoA + L-Glutamate → N-Acetyl-L-glutamate + CoA + H+  (cytosol)
   Genes: USA300HOU_RS00965

6. Acetylglutamate kinase
   N-Acetyl-L-glutamate + ATP + H+ → N-Acetyl-L-glutamyl 5-phosphate + ADP  (cytosol)
   Genes: USA300HOU_RS00960

7. N-acetyl-g-glutamyl-phosphate reductase, EC 1.2.1.38
   N-Acetyl-L-glutamate 5-semialdehyde + NADP+ + Phosphate ⇌ N-Acetyl-L-glutamyl 5-phosphate + H+ + NADPH  (cytosol)
   Genes: USA300HOU_RS00970

8. Ornithine transacetylase, EC 2.3.1.35
   N2-Acetyl-L-ornithine + L-Glutamate ⇌ N-Acetyl-L-glutamate + Ornithine  (cytosol)
   Genes: USA300HOU_RS00965

9. Arginase, EC 3.5.3.1
   L-Arginine + H2O ⇌ Ornithine + Urea  (cytosol)
   Genes: USA300HOU_RS11670

10. Ornithine carbamoyltransferase
   Carbamoyl phosphate + Ornithine ⇌ L-Citrulline + 2 H+ + Phosphate  (cytosol)
   Genes: USA300HOU_RS14315 or USA300HOU_RS00310 or USA300HOU_RS05860 or USA300HOU_RS14315

11. Argininosuccinate synthase, reversible
   L-Aspartate + ATP + L-Citrulline → AMP + N(omega)-(L-Arginino)succinate + Diphosphate  (cytosol)
   Genes: USA300HOU_RS04770

12. Argininosuccinate lyase, EC 4.3.2.1
   N(omega)-(L-Arginino)succinate ⇌ L-Arginine + Fumarate  (cytosol)
   Genes: USA300HOU_RS04765

13. Arginine deiminase, EC 3.5.3.6
   L-Arginine + H2O → L-Citrulline + Ammonium  (cytosol)
   Genes: USA300HOU_RS00325 or USA300HOU_RS14320

14. Arginine decarboxylase, EC 4.1.1.19
   L-Arginine + H+ → Agmatine + CO2  (cytosol)
   Genes: USA300HOU_RS02450

15. Agmatinase, EC 3.5.3.11
   Agmatine + H2O → Putrescine + Urea  (cytosol)
   Genes: USA300HOU_RS11670

16. Ornithine cyclodeaminase
   Ornithine → H+ + Ammonium + L-Proline  (cytosol)
   Genes: USA300HOU_RS00610

17. Proline dehydrogenase, EC 1.5.-.-, 1.5.99.8
   FAD + L-Proline → 1-Pyrroline-5-carboxylate + FADH2 + H+  (cytosol)
   Genes: USA300HOU_RS09380

18. 1-pyrroline-5-carboxylate dehydrogenase, EC 1.5.1.12, 1.2.1.88
   1-Pyrroline-5-carboxylate + 2 H2O + NAD+ → L-Glutamate + H+ + NADH  (cytosol)
   Genes: USA300HOU_RS13865

19. Aminopeptidase
   Ala L glu L C8H13N2O5 + H2O ⇌ L-Alanine + L-Glutamate  (cytosol)
   Genes: USA300HOU_RS08170

20. Aminopeptidase
   Ala-Leu + H2O ⇌ L-Alanine + L-Leucine  (cytosol)
   Genes: USA300HOU_RS08170

21. Aminopeptidase
   Ala-His + H2O ⇌ L-Alanine + L-Histidine  (cytosol)
   Genes: USA300HOU_RS08170

22. Aminopeptidase
   Ala-Gln + H2O ⇌ L-Alanine + L-Glutamine  (cytosol)
   Genes: USA300HOU_RS08170

23. Aminopeptidase
   Ala L asp L C7H11N2O5 + H2O ⇌ L-Alanine + L-Aspartate  (cytosol)
   Genes: USA300HOU_RS08170

24. Aminopeptidase
   H2O + H+ + Met L ala L C8H16N2O3S ⇌ L-Alanine + L-Methionine  (cytosol)
   Genes: USA300HOU_RS08170

25. Aminopeptidase
   Ala-L-Thr-L + H2O ⇌ L-Alanine + L-Threonine  (cytosol)
   Genes: USA300HOU_RS08170

26. Aminopeptidase
   L-alanylglycine + H2O ⇌ L-Alanine + Glycine  (cytosol)
   Genes: USA300HOU_RS08170

27. Aminopeptidase
   Gly glu L + H2O ⇌ L-Glutamate + Glycine  (cytosol)
   Genes: USA300HOU_RS08170

28. Acetylornithine transaminase, EC 2.6.1.11
   N2-Acetyl-L-ornithine + 2-Oxoglutarate ⇌ N-Acetyl-L-glutamate 5-semialdehyde + L-Glutamate  (cytosol)
   Genes: USA300HOU_RS00975

29. Aspartate transaminase, EC 2.6.1.1
   2-Oxoglutarate + L-Aspartate ⇌ L-Glutamate + Oxaloacetate  (cytosol)
   Genes: USA300HOU_RS10515

30. Isoleucine transaminase, EC 2.6.1.42
   2-Oxoglutarate + L-Isoleucine ⇌ (S)-3-Methyl-2-oxopentanoate + L-Glutamate  (cytosol)
   Genes: USA300HOU_RS02910

31. Histidinol-phosphate transaminase, EC 2.6.1.9
   L-Glutamate + 3-(Imidazol-4-yl)-2-oxopropyl phosphate ⇌ 2-Oxoglutarate + L-Histidinol phosphate  (cytosol)
   Genes: USA300HOU_RS14525 and (USA300HOU_RS14535 or USA300HOU_RS03910)

32. Leucine transaminase, EC 2.6.1.42, 2.6.1.6, 2.6.1.67
   2-Oxoglutarate + L-Leucine ⇌ 4-Methyl-2-oxopentanoate + L-Glutamate  (cytosol)
   Genes: USA300HOU_RS02910

33. Phenylalanine transaminase, EC 2.6.1.57, 2.6.1.5, 2.6.1.9, 2.6.1.1
   2-Oxoglutarate + L-Phenylalanine ⇌ L-Glutamate + Phenylpyruvate  (cytosol)
   Genes: (USA300HOU_RS14535 and USA300HOU_RS03910) or USA300HOU_RS10515

34. Ornithine transaminase, EC 2.6.1.13
   2-Oxoglutarate + Ornithine ⇌ L-Glutamate 5-semialdehyde + L-Glutamate  (cytosol)
   Genes: USA300HOU_RS04745

35. L-glutamate 5-semialdehyde dehydratase (spontaneous)
   L-Glutamate 5-semialdehyde → 1-Pyrroline-5-carboxylate + H2O + H+  (cytosol)

36. Pyrroline-5-carboxylate reductas (NADP)
   1-Pyrroline-5-carboxylate + H+ + NADPH → NADP+ + L-Proline  (cytosol)
   Genes: USA300HOU_RS08035

37. Pyrroline-5-carboxylate reductas (NAD)
   1-Pyrroline-5-carboxylate + H+ + NADH → NAD+ + L-Proline  (cytosol)
   Genes: USA300HOU_RS08035

38. Succinyldiaminopimelate transaminase, EC 2.6.1.17
   2-Oxoglutarate + N-Succinyl-LL-2,6-diaminoheptanedioate ⇌ L-Glutamate + N-Succinyl-2-L-amino-6-oxoheptanedioate  (cytosol)
   Genes: USA300HOU_RS11670

39. Phosphoserine transaminase, EC 2.6.1.52
   3-Phosphohydroxypyruvate + L-Glutamate → 2-Oxoglutarate + O-Phospho-L-serine  (cytosol)
   Genes: USA300HOU_RS09140

40. N-acetyl-LL-diaminopimelate aminotransferase
   2-Oxoglutarate + N-Acetyl-L-2-amino-6-oxopimelate → L-Glutamate + N6-Acetyl-LL-2,6-diaminoheptanedioate  (cytosol)
   Genes: USA300HOU_RS09140 or USA300HOU_RS05220

41. Tyrosine transaminase, EC 2.6.1.57, 2.6.1.5, 2.6.1.9, 2.6.1.1
   2-Oxoglutarate + L-Tyrosine ⇌ 3-(4-Hydroxyphenyl)pyruvate + L-Glutamate  (cytosol)
   Genes: (USA300HOU_RS14535 and USA300HOU_RS03910) or USA300HOU_RS10515

42. Valine transaminase, EC 2.6.1.42, 2.6.1.6
   2-Oxoglutarate + L-Valine ⇌ 3-Methyl-2-oxobutanoate + L-Glutamate  (cytosol)
   Genes: USA300HOU_RS02910

43. 2-isopropylmalate synthase, EC 2.3.3.13
   3-Methyl-2-oxobutanoate + Acetyl-CoA + H2O → 3-Carboxy-3-hydroxy-4-methylpentanoate + CoA + H+  (cytosol)
   Genes: USA300HOU_RS04845 or USA300HOU_RS11080

44. 2-isopropylmalate hydratase, EC 4.2.1.33
   2-Isopropylmaleate + H2O ⇌ 3-Carboxy-3-hydroxy-4-methylpentanoate  (cytosol)
   Genes: USA300HOU_RS11090 or USA300HOU_RS11095

45. N-acetyl-L,L-diaminopimelate deacetylase, EC 3.5.1.47
   H2O + N6-Acetyl-LL-2,6-diaminoheptanedioate ⇌ LL-2,6-Diaminoheptanedioate + Acetate  (cytosol)
   Genes: USA300HOU_RS02885 or USA300HOU_RS07120

46. Diaminopimelate epimerase, EC 5.1.1.7
   LL-2,6-Diaminoheptanedioate ⇌ Meso-2,6-Diaminoheptanedioate  (cytosol)
   Genes: USA300HOU_RS07125

47. Diaminopimelate decarboxylase, EC 4.1.1.20
   Meso-2,6-Diaminoheptanedioate + H+ → CO2 + L-Lysine  (cytosol)
   Genes: USA300HOU_RS07130 or USA300HOU_RS00640

48. O3-Acetyl-L-serine acetate-lyase (adding hydrogen sulfide)
   O-Acetyl-L-serine + Reduced thioredoxin + Thiosulfate ⇌ Acetate + L-Cysteine + Sulfite + Oxidized thioredoxin  (cytosol)
   Genes: USA300HOU_RS02630

49. Cysteine Desulfhydrase, EC 4.4.1.28, 4.4.1.8, 4.4.1.1
   L-Cysteine + H2O → Hydrogen sulfide + Ammonium + Pyruvate  (cytosol)
   Genes: USA300HOU_RS01900 or USA300HOU_RS01900

50. Cysteine synthase, EC 2.5.1.47, 2.5.1.65
   O-Acetyl-L-serine + Hydrogen sulfide → Acetate + L-Cysteine + H+  (cytosol)
   Genes: USA300HOU_RS02630

51. Gly-Cys aminopeptidase
   Gly-Cys + H2O ⇌ L-Cysteine + Glycine  (cytosol)
   Genes: USA300HOU_RS08170

52. Aminopeptidase
   Gly-Met + H2O ⇌ Glycine + L-Methionine  (cytosol)
   Genes: USA300HOU_RS08170

53. Aminoacetaldehyde oxidation
   Aminoacetaldehyde + H2O + NAD+ ⇌ Glycine + 2 H+ + NADH  (cytosol)
   Genes: USA300HOU_RS11455

54. Aminopeptidase
   Gly asn L + H2O ⇌ L-Asparagine + Glycine  (cytosol)
   Genes: USA300HOU_RS08170

55. L-asparaginase, EC 3.5.1.38, 3.5.5.4, 3.5.1.1
   L-Asparagine + H2O → L-Aspartate + Ammonium  (cytosol)
   Genes: USA300HOU_RS07575

56. Aminopeptidase
   Gly asp L + H2O ⇌ L-Aspartate + Glycine  (cytosol)
   Genes: USA300HOU_RS08170

57. Aspartate kinase, EC 2.7.2.4
   L-Aspartate + ATP ⇌ 4-Phospho-L-aspartate + ADP  (cytosol)
   Genes: USA300HOU_RS06745 or USA300HOU_RS07095

58. Aspartate-semialdehyde dehydrogenase
   4-Phospho-L-aspartate + NADPH ⇌ L-Aspartate 4-semialdehyde + NADP+ + Phosphate  (cytosol)
   Genes: USA300HOU_RS07100

59. Dihydrodipicolinate synthase
   L-Aspartate 4-semialdehyde + Pyruvate → 2,3-Dihydrodipicolinate + 2 H2O + H+  (cytosol)
   Genes: USA300HOU_RS07105

60. Dihydrodipicolinate reductase (NADPH), EC 1.3.1.26
   2,3-Dihydrodipicolinate + H+ + NADPH → NADP+ + 2,3,4,5-Tetrahydrodipicolinate  (cytosol)
   Genes: USA300HOU_RS07110

61. L-2,3,4,5-tetrahydrodipicolinate N2-acetyltransferase, EC 2.3.1.-, 2.3.1.89
   Acetyl-CoA + H2O + 2,3,4,5-Tetrahydrodipicolinate ⇌ CoA + N-Acetyl-L-2-amino-6-oxopimelate  (cytosol)
   Genes: USA300HOU_RS07115

62. Tetrahydrodipicolinate succinylase, EC 2.3.1.117
   H2O + Succinyl-CoA + 2,3,4,5-Tetrahydrodipicolinate → CoA + N-Succinyl-2-L-amino-6-oxoheptanedioate  (cytosol)
   Genes: USA300HOU_RS07115

63. Homoserine dehydrogenase (NADPH), EC 1.1.1.3
   L-Homoserine + NADP+ ⇌ L-Aspartate 4-semialdehyde + H+ + NADPH  (cytosol)
   Genes: USA300HOU_RS06750

64. Aspartyl-tRNA synthetase (AspRS)
   L-Aspartate + ATP + TRNA Asn → AMP + L-Aspartyl-tRNA(Asn) + Diphosphate  (cytosol)
   Genes: USA300HOU_RS08675

65. Asn-tRNAAsp-dependent amidotransferase
   L-Aspartyl-tRNA(Asn) + ATP + L-Glutamine + H2O → ADP + L-Asparaginyl-tRNA(Asn) + L-Glutamate + H+ + Phosphate  (cytosol)
   Genes: gatA and USA300HOU_RS10325 and USA300HOU_RS10315

66. L-Aspartate 2-oxoglutarate aminotransferase
   L-Arogenate + Oxaloacetate ⇌ L-Aspartate + Prephenate  (cytosol)
   Genes: USA300HOU_RS03910

67. Prephenate dehydrogenase, EC 1.3.1.12
   NAD+ + Prephenate → 3-(4-Hydroxyphenyl)pyruvate + CO2 + NADH  (cytosol)
   Genes: USA300HOU_RS06950

68. Prephenate dehydrogenase  NADP, EC 1.3.1.13
   NADP+ + Prephenate → 3-(4-Hydroxyphenyl)pyruvate + CO2 + NADPH  (cytosol)
   Genes: USA300HOU_RS06950

69. Prephenate dehydratase, EC 4.2.1.91, 4.2.1.51
   H+ + Prephenate → CO2 + H2O + Phenylpyruvate  (cytosol)
   Genes: USA300HOU_RS10400

70. Aminopeptidase
   Gly-Gln + H2O ⇌ L-Glutamine + Glycine  (cytosol)
   Genes: USA300HOU_RS08170

71. Anthranilate synthase, EC 4.1.3.27
   Chorismate + L-Glutamine → Anthranilate + L-Glutamate + H+ + Pyruvate  (cytosol)
   Genes: USA300HOU_RS06965 and USA300HOU_RS06960

72. Anthranilate phosphoribosyltransferase, EC 2.4.2.18
   Anthranilate + 5-Phospho-alpha-D-ribose 1-diphosphate → Diphosphate + N-(5-Phospho-D-ribosyl)anthranilate  (cytosol)
   Genes: USA300HOU_RS06970

73. Phosphoribosylanthranilate isomerase (irreversible), EC 5.3.1.24
   N-(5-Phospho-D-ribosyl)anthranilate ⇌ 1-(2-Carboxyphenylamino)-1-deoxy-D-ribulose 5-phosphate  (cytosol)
   Genes: USA300HOU_RS06980

74. Indole-3-glycerol-phosphate synthase, EC 4.1.1.48
   1-(2-Carboxyphenylamino)-1-deoxy-D-ribulose 5-phosphate + H+ → C'-(3-Indolyl)-glycerol 3-phosphate + CO2 + H2O  (cytosol)
   Genes: USA300HOU_RS06975

75. Tryptophan synthase (indoleglycerol phosphate), EC 4.2.1.20
   C'-(3-Indolyl)-glycerol 3-phosphate + L-Serine → Glyceraldehyde 3-phosphate + H2O + L-Tryptophan  (cytosol)
   Genes: USA300HOU_RS06985 and USA300HOU_RS06990

76. Pyridoxal-5-phosphate synthase
   Glyceraldehyde 3-phosphate + L-Glutamine + D-Ribulose 5-phosphate → L-Glutamate + 3 H2O + 2 H+ + Phosphate + Pyridoxal 5'-phosphate  (cytosol)
   Genes: USA300HOU_RS02735 and USA300HOU_RS02730

77. Tryptophan synthase (indoleglycerol phosphate), EC 4.1.2.8, 4.2.1.20
   C'-(3-Indolyl)-glycerol 3-phosphate → Glyceraldehyde 3-phosphate + Indole  (cytosol)
   Genes: USA300HOU_RS06985 and USA300HOU_RS06990

78. Tryptophan synthase (indole), EC 4.2.1.122, 4.2.1.20
   Indole + L-Serine → H2O + L-Tryptophan  (cytosol)
   Genes: USA300HOU_RS06985 and USA300HOU_RS06990

79. Anthranilate synthase 2, EC 4.1.3.27
   Chorismate + Ammonium ⇌ Anthranilate + H2O + H+ + Pyruvate  (cytosol)
   Genes: USA300HOU_RS06960 and USA300HOU_RS06965 and USA300HOU_RS03850

80. 2-aceto-2-hydroxybutanoate synthase, EC 2.2.1.6
   2-Oxobutanoate + H+ + Pyruvate → (S)-2-Aceto-2-hydroxybutanoate + CO2  (cytosol)
   Genes: (USA300HOU_RS11070 and USA300HOU_RS11065) or USA300HOU_RS11965

81. Ketol-acid reductoisomerase (2-Acetolactate), EC 1.1.1.86
   (S)-2-Aceto-2-hydroxybutanoate + H+ + NADPH → (R)-2,3-Dihydroxy-3-methylpentanoate + NADP+  (cytosol)
   Genes: USA300HOU_RS11075

82. Dihydroxy-acid dehydratase (2,3-dihydroxy-3-methylpentanoate), EC 4.2.1.9
   (R)-2,3-Dihydroxy-3-methylpentanoate → (S)-3-Methyl-2-oxopentanoate + H2O  (cytosol)
   Genes: USA300HOU_RS11060

83. Acetolactate synthase, EC 2.2.1.6
   (S)-2-Acetolactate + Thiamine diphosphate ⇌ Hydroxy ethyl Thiamin diphosphate + Pyruvate  (cytosol)
   Genes: (USA300HOU_RS11065 and USA300HOU_RS11070) or USA300HOU_RS11965

84. Carbamoyl-phosphate synthase (glutamine-hydrolysing)
   2 ATP + L-Glutamine + H2O + Bicarbonate → 2 ADP + Carbamoyl phosphate + L-Glutamate + H+ + Phosphate  (cytosol)
   Genes: USA300HOU_RS06045 and USA300HOU_RS06040

85. CTP synthase (glutamine), EC 6.3.4.2
   ATP + L-Glutamine + H2O + UTP → ADP + CTP + L-Glutamate + 2 H+ + Phosphate  (cytosol)
   Genes: USA300HOU_RS11480

86. Imidazole-glycerol-3-phosphate synthase, EC 4.1.3.-, 2.4.2.-
   L-Glutamine + 5-[(5-phospho-1-deoxyribulos-1-ylamino)methylideneamino]-1-(5-phosphoribosyl)imidazole-4-carboxamide → 5-Amino-1-(5-Phospho-D-ribosyl)imidazole-4-carboxamide + D-erythro-1-(Imidazol-4-yl)glycerol 3-phosphate + L-Glutamate + H+  (cytosol)
   Genes: USA300HOU_RS14515 and USA300HOU_RS14525

87. Imidazoleglycerol-phosphate dehydratase, EC 4.2.1.19
   D-erythro-1-(Imidazol-4-yl)glycerol 3-phosphate → H2O + 3-(Imidazol-4-yl)-2-oxopropyl phosphate  (cytosol)
   Genes: USA300HOU_RS14530

88. Glycine hydroxymethyltransferase, reversible, EC 2.1.2.1
   L-Serine + 5,6,7,8-Tetrahydrofolate ⇌ Glycine + H2O + 5,10-Methylenetetrahydrofolate  (cytosol)
   Genes: USA300HOU_RS11410

89. Glycine C-acetyltransferase, EC 2.3.1.29, 2.3.1.37
   Acetyl-CoA + Glycine → L-2-Amino-3-oxobutanoate + CoA  (cytosol)
   Genes: USA300HOU_RS02890

90. L-2-amino-3-oxobutanoate decarboxylation (spontaneous), EC 1.1.1.381
   L-2-Amino-3-oxobutanoate + H+ → Aminoacetone + CO2  (cytosol)
   Genes: none (spontaneous)

91. Aminoacetone:oxygen oxidoreductase(deaminating)(flavin-containing), EC 1.4.3.4, 1.4.3.21, 1.4.3.6
   Aminoacetone + H2O + O2 → Hydrogen peroxide + Methylglyoxal + Ammonium  (cytosol)

92. Gly-Leu aminopeptidase
   Gly-Leu + H2O ⇌ Glycine + L-Leucine  (cytosol)
   Genes: USA300HOU_RS08170

93. Gly-Phe aminopeptidase
   Gly-Phe + H2O ⇌ Glycine + L-Phenylalanine  (cytosol)
   Genes: USA300HOU_RS08170

94. Gly-Try aminopeptidase
   Gly-Tyr + H2O ⇌ Glycine + L-Tyrosine  (cytosol)
   Genes: USA300HOU_RS08170

95. Threonine aldolase, EC 4.1.2.5, 4.1.2.48
   L-Threonine ⇌ Acetaldehyde + Glycine  (cytosol)
   Genes: USA300HOU_RS06690

96. Methionine adenosyltransferase, EC 2.5.1.6
   ATP + H2O + L-Methionine → S-Adenosyl-L-methionine + Phosphate + Diphosphate  (cytosol)
   Genes: USA300HOU_RS09495

97. 5-methyltetrahydropteroyltriglutamate methyltransferase
   S-Adenosyl-L-homocysteine + H+ + 5 Methyltetrahydropteroyltri L glutamate ⇌ S-Adenosyl-L-methionine + Tetrahydropteroyltri L glutamate  (cytosol)
   Genes: USA300HOU_RS01890

98. TRNA preQ134 S-adenosylmethionine ribosyltransferase-isomerase
   7-aminomethyl-7-deazaguanosine34 in tRNA + S-Adenosyl-L-methionine → Acetamide + Epoxyqueuosine34 in tRNA + H+ + L-Methionine  (cytosol)
   Genes: USA300HOU_RS08725

99. Epoxyqueuosine reductase
   Epoxyqueuosine34 in tRNA + H2O + NADP+ → H+ + NADPH + Quenosine34 tRNA  (cytosol)
   Genes: USA300HOU_RS09920

100. L-methionine-S-oxide reductase, EC 1.8.4.14, 1.8.4.13
   H2O + L-Methionine + Oxidized thioredoxin → L-Methionine Sulfoxide + Reduced thioredoxin  (cytosol)
   Genes: USA300HOU_RS07280 or USA300HOU_RS06930 or USA300HOU_RS14450

101. Sulfite reductase  NADPH2, EC 1.8.1.2
   4 H+ + 3 NADPH + Sulfite → 3 H2O + Hydrogen sulfide + 3 NADP+  (cytosol)
   Genes: USA300HOU_RS14220

102. Phosphoserine phosphatase (L-serine)
   H2O + O-Phospho-L-serine → H+ + Phosphate + L-Serine  (cytosol)
   Genes: USA300HOU_RS09155

103. Serine O-acetyltransferase, EC 2.3.1.30
   Acetyl-CoA + L-Serine ⇌ O-Acetyl-L-serine + CoA  (cytosol)
   Genes: USA300HOU_RS02785

104. Cystathionine gamma-lyase
   O-Acetyl-L-serine + L-Homocysteine → Acetate + L-Cystathionine + H+  (cytosol)
   Genes: USA300HOU_RS02315 and USA300HOU_RS02320

105. Cystathionine b-lyase, EC 4.4.1.8
   L-Cystathionine + H2O → L-Homocysteine + Ammonium + Pyruvate  (cytosol)
   Genes: USA300HOU_RS01900

106. 5 methyltetrahydropteroyltriglutamate homocysteine S methyltransferase, EC 2.1.1.14
   L-Homocysteine + 5 Methyltetrahydropteroyltri L glutamate → Tetrahydropteroyltri L glutamate + L-Methionine  (cytosol)
   Genes: USA300HOU_RS01890

107. Methionine synthase, EC 2.1.1.13
   5-Methyltetrahydrofolate + L-Homocysteine → H+ + L-Methionine + 5,6,7,8-Tetrahydrofolate  (cytosol)
   Genes: USA300HOU_RS01890 and USA300HOU_RS01895

108. Histidinol-phosphatase
   H2O + L-Histidinol phosphate → H+ + L-Histidinol + Phosphate  (cytosol)
   Genes: USA300HOU_RS05715

109. L-Histidinol NAD oxidoreductase
   L-Histidinol + NAD+ → H+ + L-Histidinal + NADH  (cytosol)
   Genes: USA300HOU_RS14540

110. L-Histidinal NAD oxidoreductase
   H2O + L-Histidinal + NAD+ → 2 H+ + L-Histidine + NADH  (cytosol)
   Genes: USA300HOU_RS14540

111. Histidase r, EC 4.3.1.3
   L-Histidine → Ammonium + Urocanate  (cytosol)
   Genes: USA300HOU_RS00040

112. Urocanase, EC 4.2.1.49
   H2O + Urocanate ⇌ 4-Imidazolone-5-propanoate  (cytosol)
   Genes: USA300HOU_RS12615

113. Imidazolonepropionase, EC 3.5.2.7
   4-Imidazolone-5-propanoate + H2O → N-Formimidoyl-L-glutamate  (cytosol)
   Genes: USA300HOU_RS12610

114. Formimidoylglutamase, EC 3.5.3.8
   N-Formimidoyl-L-glutamate + H2O → Formamide + L-Glutamate  (cytosol)
   Genes: USA300HOU_RS12630

115. L threonine kinase, EC 2.7.1.177
   ATP + L-Threonine → ADP + H+ + L-Threonine O-3-phosphate  (cytosol)
   Genes: USA300HOU_RS06130

116. Phospho-threonine phosphatase
   H2O + L-Threonine O-3-phosphate ⇌ Phosphate + L-Threonine  (cytosol)
   Genes: USA300HOU_RS06125

117. L-threonine dehydrogenase, EC 1.1.1.103
   NAD+ + L-Threonine → L-2-Amino-3-oxobutanoate + H+ + NADH  (cytosol)
   Genes: USA300HOU_RS02905

118. L-threonine deaminase, EC 4.3.1.19
   L-Threonine → 2-Oxobutanoate + Ammonium  (cytosol)
   Genes: USA300HOU_RS07355 or USA300HOU_RS11100

119. Succinate-semialdehyde dehydrogenase (NADP), EC 1.2.1.79, 1.2.1.16
   H2O + NADP+ + Succinic semialdehyde → 2 H+ + NADPH + Succinate  (cytosol)
   Genes: USA300HOU_RS11455

120. S-adenosylhomocysteine nucleosidase, EC 3.2.2.9
   S-Adenosyl-L-homocysteine + H2O → Adenine + S-Ribosyl-L-homocysteine  (cytosol)
   Genes: USA300HOU_RS08520

121. S-ribosylhomocysteine cleavage enzyme, EC 4.4.1.21
   S-Ribosyl-L-homocysteine → 4,5-dihydroxy-2,3-pentanedione + L-Homocysteine  (cytosol)
   Genes: USA300HOU_RS11520

122. Acetylornithine deacetylase, EC 3.5.1.16, 3.5.1.14
   N2-Acetyl-L-ornithine + H2O → Acetate + Ornithine  (cytosol)
   Genes: USA300HOU_RS10880

123. Alanyl aminopeptidase (cys-gly), EC 3.4.11.2, 3.4.13.18, 3.4.11.23, 3.4.11.1, 3.4.13.-
   Cys Gly + H2O → L-Cysteine + Glycine  (cytosol)
   Genes: USA300HOU_RS08170

124. Alanine racemase, EC 5.1.1.1
   D-Alanine → L-Alanine  (cytosol)
   Genes: USA300HOU_RS11180

125. GUANIDINOBUTANAMIDE-NH3-RXN, EC 3.5.1.4
   4 Guanidinobutanamide + H2O → 4 Guanidinobutanoate + Ammonium  (cytosol)
   Genes: USA300HOU_RS10950 or USA300HOU_RS07655

126. Amidase, EC 3.5.1.4
   H2O + Indole 3 acetamide → Indole 3 acetate + Ammonium  (cytosol)
   Genes: USA300HOU_RS10950 or USA300HOU_RS07655

127. Aminopeptidase
   Gly pro L C7H12N2O3 + H2O → Glycine + H+ + L-Proline  (cytosol)
   Genes: USA300HOU_RS08170

128. Aminopeptidase
   H2O + Proline-histidine-glutamine tripeptide → L-Glutamate + L-Histidine + L-Proline  (cytosol)
   Genes: USA300HOU_RS08170

129. Aminopeptidase
   H2O + Lysine-glutamine-glycine tripeptide → L-Glutamate + Glycine + L-Lysine  (cytosol)
   Genes: USA300HOU_RS08170

130. Aminopeptidase
   Glycine-glycine-glutamine tripeptide + H2O → L-Glutamine + 2 Glycine  (cytosol)
   Genes: USA300HOU_RS08170

131. Aminopeptidase
   H2O + Serine-glutamine-glycine tripeptide → L-Glutamate + Glycine + L-Serine  (cytosol)
   Genes: USA300HOU_RS08170

132. ATP phosphoribosyltransferase, EC 2.4.2.17
   ATP + 5-Phospho-alpha-D-ribose 1-diphosphate → Diphosphate + 1-(5-Phosphoribosyl)-ATP  (cytosol)
   Genes: hisZ or USA300HOU_RS14545

133. Phosphoribosyl-ATP pyrophosphatase
   H2O + 1-(5-Phosphoribosyl)-ATP → Diphosphate + 1-(5-Phosphoribosyl)-AMP  (cytosol)
   Genes: USA300HOU_RS14510

134. Phosphoribosyl-AMP cyclohydrolase, EC 3.5.4.19
   H2O + 1-(5-Phosphoribosyl)-AMP → 1-(5-Phosphoribosyl)-5-[(5-phosphoribosylamino)methylideneamino]imidazole-4-carboxamide  (cytosol)
   Genes: USA300HOU_RS14510

135. 1-(5-phosphoribosyl)-5-[(5-phosphoribosylamino)methylideneamino)imidazole-4-carboxamide isomerase, EC 5.3.1.16
   1-(5-Phosphoribosyl)-5-[(5-phosphoribosylamino)methylideneamino]imidazole-4-carboxamide ⇌ 5-[(5-phospho-1-deoxyribulos-1-ylamino)methylideneamino]-1-(5-phosphoribosyl)imidazole-4-carboxamide  (cytosol)
   Genes: USA300HOU_RS14520

136. 3',5'-bisphosphate nucleotidase
   H2O + Adenosine 3',5'-bisphosphate → AMP + H+ + Phosphate  (cytosol)

137. 6-carboxy-5,6,7,8-tetrahydropterin synthase, EC 4.1.2.50
   2-Amino-4-hydroxy-6-(erythro-1,2,3-trihydroxypropyl)dihydropteridine triphosphate + H2O → Acetaldehyde + 6-carboxy-5,6,7,8-tetrahydropterin + H+ + Inorganic triphosphate  (cytosol)
   Genes: USA300HOU_RS03840

138. 7-deaza-7-carboxyguanine synthase, EC 4.3.99.3
   6-carboxy-5,6,7,8-tetrahydropterin + H+ → 7-deaza-7-carboxyguanine + Ammonium  (cytosol)
   Genes: USA300HOU_RS03835

139. 7-cyano-7-carbaguanine synthase, EC 6.3.4.20
   ATP + 7-deaza-7-carboxyguanine + Ammonium → ADP + H2O + H+ + Phosphate + 7-cyano-7-carbaguanine  (cytosol)
   Genes: USA300HOU_RS03845

140. 7-cyano-7-deazaguanine reductase, EC 1.7.1.13
   3 H+ + 2 NADPH + 7-cyano-7-carbaguanine → 2 NADP+ + 7-aminomethyl-7-deazaguanine  (cytosol)
   Genes: USA300HOU_RS03935

141. TRNA-guanine transglycosylase
   6-carboxy-5,6,7,8-tetrahydropterin + trnagua → 7-aminomethyl-7-deazaguanosine34 in tRNA + Guanine  (cytosol)
   Genes: USA300HOU_RS08720

142. GTRNA
   ATP + Guanine + trnagua → AMP + guatrna + Diphosphate  (cytosol)

143. 3-deoxy-D-arabino-heptulosonate 7-phosphate synthetase
   D-Erythrose 4-phosphate + H2O + Phosphoenolpyruvate → 2-Dehydro-3-deoxy-D-arabino-heptonate 7-phosphate + H+ + Phosphate  (cytosol)
   Genes: USA300HOU_RS09225

144. 3-dehydroquinate synthase
   2-Dehydro-3-deoxy-D-arabino-heptonate 7-phosphate → 3-Dehydroquinate + H+ + Phosphate  (cytosol)
   Genes: USA300HOU_RS07495

145. 3-dehydroquinate dehydratase, irreversible, EC 4.2.1.10
   3-Dehydroquinate → 3-Dehydroshikimate + H2O  (cytosol)
   Genes: USA300HOU_RS04355

146. Shikimate dehydrogenase, EC 1.1.1.25, 1.1.1.282
   3-Dehydroshikimate + H+ + NADPH ⇌ NADP+ + Shikimate  (cytosol)
   Genes: USA300HOU_RS08505

147. Shikimate kinase
   ATP + Shikimate → ADP + Shikimate 5-phosphate  (cytosol)
   Genes: USA300HOU_RS08210

148. 3-phosphoshikimate 1-carboxyvinyltransferase
   Phosphoenolpyruvate + Shikimate 5-phosphate ⇌ 5-O-(1-Carboxyvinyl)-3-phosphoshikimate + H+ + Phosphate  (cytosol)
   Genes: USA300HOU_RS07490

149. Chorismate synthase
   5-O-(1-Carboxyvinyl)-3-phosphoshikimate → Chorismate + H+ + Phosphate  (cytosol)
   Genes: USA300HOU_RS07500

150. Chorismate mutase, EC 5.4.99.5
   Chorismate → Prephenate  (cytosol)
   Genes: USA300HOU_RS09225

151. Dihydroxy-acid dehydratase (2,3-dihydroxy-3-methylbutanoate), EC 4.2.1.9
   (R)-2,3-Dihydroxy-3-methylbutanoate → 3-Methyl-2-oxobutanoate + H2O  (cytosol)
   Genes: USA300HOU_RS11060

152. 3-isopropylmalate dehydrogenase
   3-Carboxy-2-hydroxy-4-methylpentanoate + NAD+ → (2S)-2-isopropyl-3-oxosuccinate + H+ + NADH  (cytosol)
   Genes: USA300HOU_RS11085

153. (2S)-2-isopropyl-3-oxosuccinate decarboxylation (spontaneous)
   (2S)-2-isopropyl-3-oxosuccinate + H+ → 4-Methyl-2-oxopentanoate + CO2  (cytosol)

154. 3-isopropylmalate dehydratase, EC 4.2.1.33
   3-Carboxy-2-hydroxy-4-methylpentanoate ⇌ 2-Isopropylmaleate + H2O  (cytosol)
   Genes: USA300HOU_RS11090 and USA300HOU_RS11095

155. Homoserine dehydrogenase  NADH   irreversible, EC 1.1.1.3
   L-Homoserine + NAD+ → L-Aspartate 4-semialdehyde + H+ + NADH  (cytosol)
   Genes: USA300HOU_RS06750

156. Homoserine O trans acetylase, EC 2.3.1.31
   Acetyl-CoA + L-Homoserine → O Acetyl L homoserine + CoA  (cytosol)
   Genes: USA300HOU_RS00060

157. Homoserine kinase
   ATP + L-Homoserine → ADP + O-Phospho-L-homoserine  (cytosol)
   Genes: USA300HOU_RS06760

158. Threonine synthase
   H2O + O-Phospho-L-homoserine → H+ + Phosphate + L-Threonine  (cytosol)
   Genes: USA300HOU_RS06755

159. Lactate racemase, EC 5.1.2.1
   L-Lactate ⇌ D-Lactate  (cytosol)
   Genes: USA300HOU_RS14100

160. Methylthioadenosine nucleosidase, EC 3.2.2.9, 3.2.2.16
   5-Methylthioadenosine + H2O → 5-Methylthio-D-ribose + Adenine  (cytosol)
   Genes: USA300HOU_RS08520

161. 5-methylthioribose kinase, EC 2.7.1.100
   5-Methylthio-D-ribose + ATP → 5-Methylthio-5-deoxy-D-ribose 1-phosphate + ADP + H+  (cytosol)

162. Phosphoglycerate dehydrogenase, EC 1.1.1.95
   3-Phospho-D-glycerate + NAD+ ⇌ 3-Phosphohydroxypyruvate + H+ + NADH  (cytosol)
   Genes: USA300HOU_RS09145

163. Serine kinase
   3-Phosphohydroxypyruvate + ATP → ADP + H+ + O-Phospho-L-serine  (cytosol)
   Genes: USA300HOU_RS06130

164. Succinyl-diaminopimelate desuccinylase, EC 3.5.1.18
   H2O + N-Succinyl-LL-2,6-diaminoheptanedioate → LL-2,6-Diaminoheptanedioate + Succinate  (cytosol)
   Genes: USA300HOU_RS09300 or USA300HOU_RS10880

165. Spermidine acetyltransferase, EC 2.3.1.57
   Acetyl-CoA + Spermidine → N1-Acetylspermidine + CoA + H+  (cytosol)
   Genes: USA300HOU_RS00270

166. Polyamine oxidase
   N1-Acetylspermidine + H2O + O2 → 3 Aminopropanal + N Acetylputrescine + Hydrogen peroxide  (cytosol)

167. N acetylputrescine oxygen oxireductase  deaminating, EC 1.4.3.4
   N Acetylputrescine + H2O + O2 → Hydrogen peroxide + N4 Acetylaminobutanal + Ammonium  (cytosol)

168. N4 AcetylaminobutanalNAD oxidoreductase, EC 1.2.1.3
   H2O + N4 Acetylaminobutanal + NAD+ → 4 Acetamidobutanoate + 2 H+ + NADH  (cytosol)

169. 4 acetamidobutyrate deacetylase, EC 3.5.1.63
   4 Acetamidobutanoate + H2O → 4-Aminobutanoate + Acetate  (cytosol)

170. Spermidine acetyltransferase (N8), EC 2.6.1.29, 2.3.1.57
   Acetyl-CoA + Spermidine → CoA + H+ + N8-Acetylspermidine  (cytosol)
   Genes: USA300HOU_RS00270

Genes: USA300HOU_RS11075, USA300HOU_RS00960, USA300HOU_RS00965, USA300HOU_RS11070, USA300HOU_RS11065, USA300HOU_RS11965, USA300HOU_RS14115, USA300HOU_RS11455, USA300HOU_RS11670, USA300HOU_RS00970, USA300HOU_RS08520, USA300HOU_RS10880, USA300HOU_RS08170, USA300HOU_RS00975, USA300HOU_RS06970, USA300HOU_RS06965, USA300HOU_RS06960, USA300HOU_RS11180, USA300HOU_RS07115, USA300HOU_RS02630, USA300HOU_RS00325, USA300HOU_RS14320, USA300HOU_RS02450, USA300HOU_RS04765, USA300HOU_RS04770, USA300HOU_RS10950, USA300HOU_RS07655, USA300HOU_RS07100, USA300HOU_RS07575, USA300HOU_RS06745, USA300HOU_RS07095, USA300HOU_RS10515, gatA, USA300HOU_RS10325, USA300HOU_RS10315, USA300HOU_RS08675, USA300HOU_RS03850, hisZ, USA300HOU_RS14545, USA300HOU_RS02315, USA300HOU_RS02320, USA300HOU_RS01900, USA300HOU_RS06045, USA300HOU_RS06040, USA300HOU_RS03845, USA300HOU_RS03935, USA300HOU_RS03835, USA300HOU_RS07495, USA300HOU_RS09225, USA300HOU_RS04355, USA300HOU_RS07500, USA300HOU_RS02885, USA300HOU_RS07120, USA300HOU_RS07130, USA300HOU_RS00640, USA300HOU_RS07125, USA300HOU_RS03840, USA300HOU_RS11480, USA300HOU_RS11060, USA300HOU_RS07110, USA300HOU_RS07105, USA300HOU_RS09920, USA300HOU_RS12630, USA300HOU_RS11410, USA300HOU_RS14515, USA300HOU_RS14525, USA300HOU_RS02890, USA300HOU_RS14530, USA300HOU_RS06975, USA300HOU_RS02910, USA300HOU_RS01890, USA300HOU_RS11085, USA300HOU_RS11090, USA300HOU_RS11095, USA300HOU_RS04845, USA300HOU_RS11080, USA300HOU_RS00040, USA300HOU_RS05715, USA300HOU_RS12610, USA300HOU_RS09380, USA300HOU_RS03910, USA300HOU_RS06750, USA300HOU_RS00060, USA300HOU_RS06760, USA300HOU_RS14535, USA300HOU_RS14540, USA300HOU_RS06130, USA300HOU_RS14100, USA300HOU_RS09495, USA300HOU_RS01895, USA300HOU_RS09140, USA300HOU_RS05220, USA300HOU_RS07280, USA300HOU_RS06930, USA300HOU_RS14450, USA300HOU_RS13865, USA300HOU_RS08035, USA300HOU_RS09145, USA300HOU_RS14315, USA300HOU_RS00310, USA300HOU_RS05860, USA300HOU_RS00610, USA300HOU_RS04745, USA300HOU_RS02735, USA300HOU_RS02730, USA300HOU_RS09300, USA300HOU_RS11520, USA300HOU_RS06950, USA300HOU_RS10400, USA300HOU_RS02785, USA300HOU_RS06980, USA300HOU_RS14510, USA300HOU_RS14520, USA300HOU_RS07490, USA300HOU_RS09155, USA300HOU_RS06125, USA300HOU_RS06690, USA300HOU_RS08505, USA300HOU_RS02905, USA300HOU_RS07355, USA300HOU_RS11100, USA300HOU_RS06755, USA300HOU_RS08210, USA300HOU_RS08720, USA300HOU_RS08725, USA300HOU_RS12615, USA300HOU_RS06985, USA300HOU_RS06990, USA300HOU_RS00270, USA300HOU_RS14220